# CDC27
Organism: Homo sapiens
Identifier: P30260
Protein name: Cell division cycle protein 27 homolog

Regulation collected from pathway and interaction resources:
- CDC16 (Cell division cycle protein 16 homolog) activates CDC27 [BioGRID, CancerCellMap, HINT, HPRD, Lit-BM-17, NetPath, SPIKE, Wang; PMID 7736578, 9405394, 10500174, 16648845, 20360068, 21186364, 26083744, 26496610, 27120157, 27259151, 27509861, 27522463, 31455778, 32307883, 33789095, 33961781, 35271311, 37735619, 10922056, 12956947, 14657031, 16364912, 17187060, 20733055, 21043528, 22193957, 24100295, 25306918, 27114510, 9356466, 9628895, 17145710]
- CDC20 (Cell division cycle protein 20 homolog) activates CDC27 [BioGRID, ELM, HINT, HPRD, IntAct, LMPID, SPIKE, Wang; PMID 25156254, 12956947, 17443180, 17443186, 20212161, 20951947, 21300909, 22014574, 22193957, 24781523, 25246557, 27114510, 27120157, 27509861, 27522463, 31455778, 32307883, 35271311, 9734353, 12196507, 14561775, 9637688, 9736712, 16189514]
- FZR1 (Fizzy-related protein homolog) activates CDC27 [BioGRID, CancerCellMap, ELM, HINT, HPRD, IntAct, LMPID, NetPath, SPIKE, Wang; PMID 12797865, 23029392, 26963853, 10500174, 12956947, 15916961, 18662541, 21186364, 21241890, 22014574, 26083744, 27259151, 32345958, 33961781, 37735619, 9734353, 9637688]
- ANAPC10 (Anaphase-promoting complex subunit 10) activates CDC27 [CancerCellMap, ELM, HINT, HPRD, LMPID, NetPath, Wang; PMID 10500174, 11524682, 26083744, 26496610, 27120157, 27259151, 27509861, 27522463, 31455778, 32307883, 33789095, 35271311, 37735619]
- ANAPC7 (Anaphase-promoting complex subunit 7) activates CDC27 [HINT, HPRD, NetPath, Wang; PMID 21241890, 26083744, 27120157, 27259151, 27509861, 27522463, 31455778, 32307883, 33789095, 35271311, 37735619, 10922056, 10500174]
- CDK1 (Cyclin-dependent kinase 1) activates CDC27 [ACSN, HPRD, NetworKIN, PhosphoSite, SIGNOR, Wang, iPTMnet, phosphoELM; PMID 12124778, 15279786, 15917306, 17303408, 17660363, 18590585, 19652693, 7575488, 14657031, 16565220, 17570479, 29084198, 33819340]
- ANAPC1 (Anaphase-promoting complex subunit 1) activates CDC27 [CancerCellMap, HINT, NetPath, Wang; PMID 10500174, 20360068, 26083744, 27120157, 27259151, 27509861, 31455778, 32307883, 33789095, 35271311, 35440621, 37735619]
- BUB1B (Mitotic checkpoint serine/threonine-protein kinase BUB1 beta) acts on CDC27 [HINT, HPRD, PhosphoPoint, SPIKE, Wang; PMID 11030144, 20212161, 20951947, 21300909, 22193957, 25246557, 25852190, 32707033, 33961781, 10477750, 16189514]
- FBXO5 (F-box only protein 5) inhibits CDC27 [ACSN, BioGRID, HINT, IntAct, SPIKE; PMID 15279786, 17303408, 17660363, 18590585, 7575488, 21454540, 16921029, 17719540, 18662541, 23708001, 33961781]
- MAD2L1 (Mitotic spindle assembly checkpoint protein MAD2A) inhibits CDC27 [HINT, HPRD, IntAct, SPIKE, Wang; PMID 17443180, 17443186, 20212161, 20951947, 21300909, 21772247, 22193957, 26496610, 33961781, 9736712, 16189514]
- ANAPC13 (Anaphase-promoting complex subunit 13) activates CDC27 [HINT, Wang; PMID 26083744, 27120157, 27259151, 27509861, 27522463, 31455778, 32307883, 33789095, 33961781, 37735619]
- ANAPC4 (Anaphase-promoting complex subunit 4) activates CDC27 [CancerCellMap, HINT, IntAct, NetPath, Wang; PMID 10500174, 12956947, 20360068, 21241890, 25383541, 26083744, 26496610, 32152539, 35271311]
- ANAPC2 (Anaphase-promoting complex subunit 2) activates CDC27 [CancerCellMap, HINT, HPRD, NetPath, SPIKE, Wang; PMID 10500174, 16648845, 17443186, 20360068, 26083744, 35271311, 10922056, 17145710]
- ANAPC5 (Anaphase-promoting complex subunit 5) activates CDC27 [CancerCellMap, HINT, NetPath, SPIKE, Wang; PMID 10500174, 20360068, 21241890, 33961781, 35271311, 16189514]
- CDC14A (Dual specificity protein phosphatase CDC14A) inhibits CDC27 [ACSN, Wang; PMID 15279786, 17303408, 17660363, 18590585, 20144767, 7575488]
- CDC23 (Cell division cycle protein 23 homolog) activates CDC27 [CancerCellMap, HINT, NetPath, SPIKE, Wang; PMID 10500174, 16648845, 20360068, 26496610, 35271311, 17145710]
- PLK1 (Serine/threonine-protein kinase PLK1) activates CDC27 [ACSN, HPRD, PhosphoNetworks, PhosphoSite, Wang, iPTMnet, phosphoELM; PMID 18931676, 19270156, 19622404, 19686080, 14657031, 16565220]
- CDC26 (Anaphase-promoting complex subunit CDC26) activates CDC27 [HINT, HPRD, Wang; PMID 33961781, 35271311, 10922056]
- CDK2 (Cyclin-dependent kinase 2) inhibits CDC27 [NetworKIN, Wang; PMID 17570479]
- CSNK2A1 (Casein kinase II subunit alpha) activates CDC27 [PhosphoSite, SIGNOR, iPTMnet; PMID 21209074]
- MAD2L2 (Mitotic spindle assembly checkpoint protein MAD2B) inhibits CDC27 [SPIKE, Wang; PMID 17719540]
- PRKAA2 (5'-AMP-activated protein kinase catalytic subunit alpha-2) acts on CDC27 [PhosphoSite, SIGNOR, iPTMnet; PMID 22137581]
- PRKAG2 (5'-AMP-activated protein kinase subunit gamma-2) acts on CDC27 [SIGNOR; PMID 22137581]
- Signalling regulators without a cited paper, each activates CDC27: ADRM1, ANAPC11, CCNB1, CDC14B, CHP1, CHP2, HSPB1, IDE, PAAF1, POMP, PPP3CA, PPP3CB, PPP3CC, PPP3R1, PPP3R2, PSMA1, PSMA2, PSMA3, PSMA4, PSMA5, PSMA6, PSMA7, PSMA8, PSMB1, PSMB10, PSMB11, PSMB2, PSMB3, PSMB4, PSMB5, PSMB6, PSMB7, PSMB8, PSMB9, PSMC1, PSMC2, PSMC3, PSMC4, PSMC5, PSMC6, PSMD1, PSMD10, PSMD11, PSMD12, PSMD13, PSMD14, PSMD2, PSMD3, PSMD4, PSMD5, PSMD6, PSMD7, PSMD8, PSMD9, PSME1, PSME2, PSME3, PSME4, PSMF1, RAD23B, SEM1, SLC10A2, TRIP12, UBE3A, UBE3C, UBQLN1, UBR1, UBXN1, UCHL5 [Wang]
- Signalling regulators without a cited paper, each inhibits CDC27: BUB3, CCNE1, CCNE2 [Wang]
- AR (Androgen receptor) regulates transcription of CDC27 [HTRIdb; PMID 20610535]
- FOXP3 (Forkhead box protein P3) regulates transcription of CDC27 [HTRIdb; PMID 20554955]
- HIF1A (Hypoxia-inducible factor 1-alpha) regulates transcription of CDC27 [HTRIdb; PMID 19828020]
- STAT6 (Signal transducer and activator of transcription 6) regulates transcription of CDC27 [PAZAR; PMID 21828071]
- hsa-miR-214* targets the mRNA of CDC27 [miRTarBase; PMID 35098413]
- hsa-miR-223-3p targets the mRNA of CDC27 [miRTarBase; PMID 24324762]
- Phosphorylation at Ser154 by CSNK2A1 [PhosphoSite, SIGNOR; PMID 21209074]
- Phosphorylation at Thr205 by CDK1 [HPRD, KEA, PhosphoSite, phosphoELM; PMID 14657031]; PLK1 [HPRD, PhosphoSite, phosphoELM]
- Phosphorylation at Thr209 by PLK1 [KEA, PhosphoSite, phosphoELM; PMID 14657031]; CDK1 [PhosphoSite, phosphoELM]
- Phosphorylation at Ser222 by CDK1 [KEA, PhosphoSite, phosphoELM; PMID 14657031]
- Phosphorylation at Thr289 by CDK1 [KEA, PhosphoSite, phosphoELM; PMID 14657031]
- Phosphorylation at Ser312 by CDK1 [KEA, PhosphoSite, phosphoELM; PMID 14657031]
- Phosphorylation at Thr329 by CDK1 [KEA, PhosphoSite; PMID 14657031]
- Phosphorylation at Thr335 by CDK1 [PhosphoSite, phosphoELM]
- Phosphorylation at Thr343 by CDK1 [KEA, PhosphoSite; PMID 14657031, 17570479]
- Phosphorylation at Thr349 by CDK1 [PhosphoSite, phosphoELM]
- Phosphorylation at Ser364 by CDK1 [KEA; PMID 14657031]
- Phosphorylation at Thr366 by CDK1 [KEA; PMID 14657031]
- Phosphorylation at Ser370 by CDK1 [HPRD, PhosphoSite, phosphoELM]
- Phosphorylation at Ser379 by PRKAA2 [PhosphoSite, SIGNOR; PMID 22137581]; PRKAG2 [SIGNOR; PMID 22137581]; PRKAG1 [SIGNOR; PMID 22137581]; PRKAG3 [SIGNOR; PMID 22137581]; PRKAA1 [SIGNOR; PMID 22137581]; PRKAB1 [SIGNOR; PMID 22137581]; PRKAB2 [SIGNOR; PMID 22137581]
- Phosphorylation at Ser385 by PRKAA2 [PhosphoSite]
- Phosphorylation at Ser426 by CDK1 [KEA, PhosphoSite, SIGNOR; PMID 14657031]; PLK1 [KEA, PhosphoNetworks, PhosphoSite; PMID 14657031]
- Phosphorylation at Thr430 by PLK1 [KEA, PhosphoSite; PMID 14657031]; CDK1 [PhosphoSite]
- Phosphorylation at Ser432 by CDK1 [HPRD, PhosphoSite, phosphoELM]; PLK1 [HPRD, PhosphoSite, phosphoELM]
- Phosphorylation at Ser434 by PLK1 [KEA, PhosphoSite; PMID 14657031]; CDK1 [PhosphoSite]
- Phosphorylation at Ser435 by CDK1 [KEA, PhosphoSite; PMID 14657031, 16565220]; PLK1 [KEA, PhosphoNetworks, PhosphoSite; PMID 14657031, 16565220]
- Phosphorylation at Thr436 by CDK1 [HPRD, PhosphoSite, phosphoELM]; PLK1 [HPRD, PhosphoSite, phosphoELM]
- Phosphorylation at Ser440 by CDK1 [HPRD, PhosphoSite, phosphoELM]; PLK1 [HPRD, PhosphoSite, phosphoELM]
- Phosphorylation at Ser441 by CDK1 [HPRD, PhosphoSite, phosphoELM]; PLK1 [HPRD, PhosphoSite, phosphoELM]
- Phosphorylation at Thr446 by CDK1 [KEA, PhosphoSite, SIGNOR; PMID 14657031]; PLK1 [KEA, PhosphoSite; PMID 14657031]
- Phosphorylation at Thr452 by CDK1 [HPRD, PhosphoSite, phosphoELM]; PLK1 [HPRD, PhosphoSite, phosphoELM]
- Binding partners, no direction known: ABL1 [DOMINO, SPIKE; PMID 17474147]; ANAPC16 [HINT, Lit-BM-17; PMID 20360068, 25490258, 26083744, 27120157, 27259151, 27509861, 27522463, 31455778, 32307883, 33789095, 33961781, 35271311, 37735619, 21043528, 22193957]; CDC27 [CancerCellMap, HINT, Lit-BM-17, NetPath; PMID 10500174, 25490258, 26083744, 27120157, 27259151, 27509861, 27522463, 31455778, 32307883, 33789095, 35440621, 37735619, 16648845, 21335556, 22100920]; FYN [DOMINO, SPIKE; PMID 17474147]; HOXC10 [HPRD, SPIKE; PMID 12853486, 16189514]; MCPH1 [HINT, Lit-BM-17; PMID 22139841]; MDC1 [BioGRID, HINT; PMID 22942284, 17827148, 19826003]; NCK1 [DOMINO, SPIKE; PMID 17474147]; NEK2 [ELM, HINT, IntAct, LMPID, SPIKE; PMID 16648845, 23288039, 35271311, 17145710]; PIK3R1 [DOMINO, SPIKE; PMID 17474147]; PIN1 [HINT, HPRD, InnateDB, Lit-BM-17, SPIKE; PMID 10037602, 9499405, 16713569]; RB1 [HPRD, Lit-BM-17; PMID 17187060, 7756179]; SKIL [CancerCellMap, Cui2007, HPRD, NetPath, SPIKE, Wang; PMID 11691834]; SMAD2 [CancerCellMap, Cui2007, HPRD, NetPath, SPIKE, Wang; PMID 11691834]; SMAD3 [Cui2007, HPRD, NetPath, SPIKE, Wang; PMID 11691834, 16189514]

Intercellular roles and location: intracellular
NetPath pathways: Transforming growth factor beta (TGF-beta) receptor